RBM8A (Homo sapiens): relations recorded in Comparative Toxicogenomics Database
Gene-to-gene relations here were derived automatically, often by joining two papers through a shared chemical. They need not mean that one gene acts on the other.

RBM8A has its expression controlled by NOG [PMID 27188386].
RBM8A is affected by 2,2',4,4'-Tetrabromodiphenyl ether [PMID 31675489]; 2,4,6-tribromophenol [PMID 31675489]; 2,4-dibromophenyl 2,4,6-tribromophenyl ether [PMID 31675489]; 2-amino-14,16-dimethyloctadecan-3-ol [PMID 32044396]; 3,3',5,5'-tetrabromobisphenol A [PMID 31675489]; 4-phenylbutyric acid [PMID 14583596]; CGP 52608 [PMID 28238834]; Copper [PMID 20971185]; FR900359 [PMID 37730182]; Vincristine [PMID 23649840]; Yessotoxin [PMID 30679557]; aristolochic acid A [PMID 33212167]; bisphenol A [PMID 31675489]; cadmium atom [PMID 35301059]; caffeine [PMID 35688186]; copper(II) sulfate [PMID 19549813]; coumarin [PMID 35688186]; cyclosporin A [PMID 25562108]; decabromodiphenyl ether [PMID 31675489]; dicrotophos [PMID 28302478]; disodium selenite [PMID 18175754]; dorsomorphin [PMID 27188386]; doxorubicin [PMID 29803840]; hydrogen peroxide [PMID 18951874, 20044591]; ivermectin [PMID 32959892].
RBM8A is affected by methotrexate [PMID 24449571]; methylmercury chloride [PMID 28001369]; methylparaben [PMID 31745603]; ribonucleotide; silicon dioxide [PMID 25895662]; theophylline [PMID 18951874]; thimerosal [PMID 27188386]; torkinib [PMID 30679557]; trichostatin A [PMID 24935251, 26272509, 27188386]; uranium atom [PMID 15672453]; valproic acid [PMID 23179753, 24935251, 26272509, 27188386, 28001369]; vorinostat [PMID 27188386]; zoledronic acid [PMID 20977926].
RBM8A is in a complex with RORA.